Pathway figure: Stress signaling pathways activated by electrophiles
Paper: Redox regulation of antioxidants, autophagy, and the response to stress: Implications for electrophile therapeutics. Anna-Liisa Levonen, et al. Free Radic Biol Med. 2014 Jun;71:196-207. PMC4042208, Fig. 1
Possible Homo sapiens genes, matched automatically to the figure's text: KEAP1, ATF6, EIF2A, ATF4

Caption: Stress signaling pathways activated by electrophiles. (A) Heat shock response (HSR). Upon activation, heat shock factors (HSFs), primarily HSF1, translocate to the nucleus, trimerize and bind to heat shock elements (HSEs) and drive the expression of target genes, such as heat shock proteins. (B) Keap1-Nrf2 pathway. During electrophile stress, Keap1 is no longer able to deliver Nrf2 to proteasomal degradation, and the stabilized Nrf2 protein translocates to the nucleus, binds to antioxidant response elements (AREs), and regulates target genes. Keap1-independent mechanisms for Nrf2 nuclear accumulation include phosphorylation of Nrf2 by PKC, PERK, or MAP Kinases. In addition, PI3K may regulate Nrf2 via indirect mechanism by inhibiting GSK-3β activity. Active GSK-3β phosphorylates Nrf2 Neh6 domain binding protein β-TrCP, which results in Cul1-dependent ubiquitination and degradation of Nrf2. (C) Unfolded protein response (UPR). Accumulation of misfolded proteins in the ER activates the three arms of the UPR, resulting in activation of three transcription factors that regulate the expression of UPR target genes. PERK kinase can also phosphorylate and activate Nrf2.
